Hydrogen sulfide biosynthesis in Francisella tularensis subsp. tularensis (strain SCHU S4 / Schu 4)

Class: Sulfur metabolism

Sub-pathway: sulfite from sulfate
Step 1 of 3: Sulfate adenylyltransferase subunit 1, gene cysN (FTT_1050c), UniProt Q5NG10, EC 2.7.7.4
  sulfate + ATP + H(+) = adenosine 5'-phosphosulfate + diphosphate [RHEA:18133]
  Evidence for the pathway: by sequence model
